let-7a
Signalling relations curated in SPIKE. Organism: Homo sapiens.

- Family with members: MIRLET7A3, MIRLET7A2, MIRLET7A1
- Downstream: let-7a inhibits (-) NRAS [Johnson 2005, PMID 15766527]
- Downstream: let-7a inhibits (-) TRIM71 [Lin 2007, PMID 17890240]